Organism: Homo sapiens

Regulation collected from pathway and interaction resources:
1. Binding partners, no direction known: MAJIN [HINT, HuRI; PMID 30559341, 30718482]

Intercellular roles and location: intracellular

Target: TERB2
Identifier: Q8NHR7
Protein name: Telomere repeats-binding bouquet formation protein 2